MNXR174192: cyclin-dependent kinase 6

Reaction: ATP (MNXM3) + General-Protein-Substrates (MNXM733325) = ADP (MNXM40333) + General-Phos-Protein-Substrates (MNXM525835)
Not balanced or not checked.
EC numbers: 2.7.11.1 (non-specific serine/threonine protein kinase); 2.7.11.13 (protein kinase C); 2.7.11.22 (cyclin-dependent kinase); 2.7.12.2 (mitogen-activated protein kinase kinase)

The same reaction in each source database:
- ModelSEED rxn17682 (cyclin-dependent kinase 6; 2.7.11.22-RXN.c; ATP:cyclin phosphotransferase; Bur1; Bur1 Cdk; CDK; Cak1; Cak1p; Cdc28p; Cdk-activating protein kinase; Cdk2; D-type cyclin kinase; PCTAIRE-1; STK25; cdc2; cdc2 kinase; cdk-activating kinase; cdk1; cdk3; cdk4; cdk5; cdk6; cdk7; cdk8; cdk9; cyclin A-activated cdc2; cyclin A-activated cdk2; cyclin D-cdk6 kinase; cyclin D-dependent kinase; cyclin E kinase; cyclin-A associated kinase; cyclin-dependent kinase; cyclin-dependent kinase-2; cyclin-dependent kinase-4; cyclin-dependent protein kinase activating kinase; cyk; nclk; neuronal cdc2-like kinase): ATP + General-Protein-Substrates = ADP + General-Phos-Protein-Substrates
- ModelSEED rxn27526 (2.7.12.2-RXN.m; ATP:cyclin phosphotransferase; Bur1; Bur1 Cdk; CDK; Cak1; Cak1p; Cdc28p; Cdk-activating protein kinase; Cdk2; D-type cyclin kinase; PCTAIRE-1; STK25; cdc2; cdc2 kinase; cdk-activating kinase; cdk1; cdk3; cdk4; cdk5; cdk6; cdk7; cdk8; cdk9; cyclin A-activated cdc2; cyclin A-activated cdk2; cyclin D-cdk6 kinase; cyclin D-dependent kinase; cyclin E kinase; cyclin-A associated kinase; cyclin-dependent kinase; cyclin-dependent kinase 6; cyclin-dependent kinase-2; cyclin-dependent kinase-4; cyclin-dependent protein kinase activating kinase; cyk; nclk; neuronal cdc2-like kinase): ATP + General-Protein-Substrates = ADP + General-Phos-Protein-Substrates
- ModelSEED rxn28094 (PROTEIN-KINASE-RXN.d; ATP:cyclin phosphotransferase; Bur1; Bur1 Cdk; CDK; Cak1; Cak1p; Cdc28p; Cdk-activating protein kinase; Cdk2; D-type cyclin kinase; PCTAIRE-1; STK25; cdc2; cdc2 kinase; cdk-activating kinase; cdk1; cdk3; cdk4; cdk5; cdk6; cdk7; cdk8; cdk9; cyclin A-activated cdc2; cyclin A-activated cdk2; cyclin D-cdk6 kinase; cyclin D-dependent kinase; cyclin E kinase; cyclin-A associated kinase; cyclin-dependent kinase; cyclin-dependent kinase 6; cyclin-dependent kinase-2; cyclin-dependent kinase-4; cyclin-dependent protein kinase activating kinase; cyk; nclk; neuronal cdc2-like kinase): ATP + General-Protein-Substrates = ADP + General-Phos-Protein-Substrates
- ModelSEED rxn28095 (PROTEIN-KINASE-RXN.n; ATP:cyclin phosphotransferase; Bur1; Bur1 Cdk; CDK; Cak1; Cak1p; Cdc28p; Cdk-activating protein kinase; Cdk2; D-type cyclin kinase; PCTAIRE-1; STK25; cdc2; cdc2 kinase; cdk-activating kinase; cdk1; cdk3; cdk4; cdk5; cdk6; cdk7; cdk8; cdk9; cyclin A-activated cdc2; cyclin A-activated cdk2; cyclin D-cdk6 kinase; cyclin D-dependent kinase; cyclin E kinase; cyclin-A associated kinase; cyclin-dependent kinase; cyclin-dependent kinase 6; cyclin-dependent kinase-2; cyclin-dependent kinase-4; cyclin-dependent protein kinase activating kinase; cyk; nclk; neuronal cdc2-like kinase): ATP + General-Protein-Substrates = ADP + General-Phos-Protein-Substrates
- ModelSEED rxn37942 (2.7.11.13-RXN.e; ATP:cyclin phosphotransferase; Bur1; Bur1 Cdk; CDK; Cak1; Cak1p; Cdc28p; Cdk-activating protein kinase; Cdk2; D-type cyclin kinase; PCTAIRE-1; STK25; cdc2; cdc2 kinase; cdk-activating kinase; cdk1; cdk3; cdk4; cdk5; cdk6; cdk7; cdk8; cdk9; cyclin A-activated cdc2; cyclin A-activated cdk2; cyclin D-cdk6 kinase; cyclin D-dependent kinase; cyclin E kinase; cyclin-A associated kinase; cyclin-dependent kinase; cyclin-dependent kinase 6; cyclin-dependent kinase-2; cyclin-dependent kinase-4; cyclin-dependent protein kinase activating kinase; cyk; nclk; neuronal cdc2-like kinase): ATP + General-Protein-Substrates = ADP + General-Phos-Protein-Substrates
- ModelSEED rxn38271 (PROTEIN-KINASE-RXN.w; ATP:cyclin phosphotransferase; Bur1; Bur1 Cdk; CDK; Cak1; Cak1p; Cdc28p; Cdk-activating protein kinase; Cdk2; D-type cyclin kinase; PCTAIRE-1; STK25; cdc2; cdc2 kinase; cdk-activating kinase; cdk1; cdk3; cdk4; cdk5; cdk6; cdk7; cdk8; cdk9; cyclin A-activated cdc2; cyclin A-activated cdk2; cyclin D-cdk6 kinase; cyclin D-dependent kinase; cyclin E kinase; cyclin-A associated kinase; cyclin-dependent kinase; cyclin-dependent kinase 6; cyclin-dependent kinase-2; cyclin-dependent kinase-4; cyclin-dependent protein kinase activating kinase; cyk; nclk; neuronal cdc2-like kinase): ATP + General-Protein-Substrates = ADP + General-Phos-Protein-Substrates
